Caption: Simplified schematic overview of the major flavonoid biosynthetic pathway in herbaceous peony petals and the contents of tentative flavonoid compounds in the control and daminozide-treated petals during flower development. The values represented mean ± SE, and different letters marked significant differences (p < 0.05)
Paper: Daminozide reduces red color intensity in herbaceous peony (Paeonia lactiflora Pall.) flowers by inhibiting the expression of flavonoid biosynthetic genes. Yuhan Tang, et al. 3 Biotech. 2018 Feb;8(2):102. PMC5796950, F4
Pathway figure: Simplified schematic overview of the major flavonoid biosynthetic pathway in herbaceous peony petals and the contents of tentative flavonoid compounds in the control and daminozide-treated petals during flower development
